# Phosphate
Organism: Homo sapiens

Receptors in cell-cell communication lists:
SLC20A2 (Sodium-dependent phosphate transporter 2): listed by MEBOCOST; metabolite transporter; PMID 30721528